MNXR183108: ABO blood group (transferase A, alpha 1-3-N-acetylgalactosaminyltransferase; transferase B, alpha 1-3-galactosyltransferase)

Reaction: UDP-N-acetyl-alpha-D-galactosamine + (Gal)4 (GalNAc)1 (Glc)1 (GlcNAc)2 (LFuc)2 (Cer)1 = UDP + Type IIIAb
Not balanced or not checked.
Compounds:
- UDP-N-acetyl-alpha-D-galactosamine (MNXM1100890; chebi:67138), C17H25N3O17P2, charge -2, SMILES CC(=O)N[C@H]1[C@@H](OP(=O)([O-])OP(=O)([O-])OC[C@H]2O[C@@H](N3C=CC(=O)NC3=O)[C@H](O)[C@@H]2O)O[C@H](CO)[C@H](O)[C@@H]1O
- (Gal)4 (GalNAc)1 (Glc)1 (GlcNAc)2 (LFuc)2 (Cer)1 (MNXM163982; biggM:fucgalacgalfucgalacglcgal14acglcgalgluside_cho)
- UDP (MNXM1102128; chebi:58223), C9H11N2O12P2, charge -3, SMILES O=C1C=CN([C@@H]2O[C@H](COP(=O)([O-])OP(=O)([O-])[O-])[C@@H](O)[C@H]2O)C(=O)N1
- Type IIIAb (MNXM13383; keggG:G00075)

The same reaction in each source database:
- BiGG ABO7g_cho (ABO blood group (transferase A, alpha 1-3-N-acetylgalactosaminyltransferase; transferase B, alpha 1-3-galactosyltransferase)): H+ + UDP C9H11N2O12P2 + Type IIIAb = UDP-N-acetyl-D-galactosamine + (Gal)4 (GalNAc)1 (Glc)1 (GlcNAc)2 (LFuc)2 (Cer)1
- ModelSEED rxn39644: UDP-N-acetyl-D-galactosamine + (Gal)4(GalNAc)1(Glc)1(GlcNAc)2(LFuc)2(Cer)1 = UDP + Type IIIAb
